Left side:
- (8S)-annullatin E: CHEBI:195221; formula C12H18O3, charge 0; SMILES CCCC[C@H](O)c1cccc(O)c1CO
- dimethylallyl diphosphate [prenyl diphosphate(3−)]: CHEBI:57623; formula C5H9O7P2, charge -3; SMILES CC(C)=CCOP(=O)([O-])OP(=O)([O-])[O-]
Right side:
- (8S)-annullatin J: CHEBI:195222; formula C17H26O3, charge 0; SMILES CCCC[C@H](O)c1ccc(CC=C(C)C)c(O)c1CO
- diphosphate [diphosphate(3−)]: CHEBI:33019; formula HO7P2, charge -3; SMILES O=P([O-])([O-])OP(=O)([O-])O
Reaction SMILES (left to right): CCCC[C@H](O)C1=C(CO)C(O)=CC=C1.CC(C)=CCOP(=O)([O-])OP(=O)([O-])[O-]>>CCCC[C@H](O)C1=C(CO)C(O)=C(CC=C(C)C)C=C1.O=P([O-])([O-])OP(=O)([O-])O
Status: approved, chemically balanced.

Enzymes curated in Swiss-Prot (1 proteins, 1 organisms):
- Penicillium roqueforti (strain FM164): anuH, Prenyltransferase anuH (W6QY29; physiological direction left-to-right; experimental; PMID:35939524)

Literature: PMID:37108913, PMID:35939524

These participants make up RHEA:76423: (8S)-annullatin E + dimethylallyl diphosphate = (8S)-annullatin J + diphosphate
